Cell type: Phloem, leaf
Species: Fragaria vesca
Database: GreenCells
Tissue: leaf

Published markers (1):
- LOC101296846 (protein disulfide-isomerase SCO2):  -
